Equation: 2-demethylmenaquinol-9 + S-adenosyl-L-methionine = menaquinol-9 + S-adenosyl-L-homocysteine + H(+)
Left side:
- 2-demethylmenaquinol-9: CHEBI:84542; formula C55H80O2, charge 0; SMILES CC(C)=CCC/C(C)=C/CC/C(C)=C/CC/C(C)=C/CC/C(C)=C/CC/C(C)=C/CC/C(C)=C/CC/C(C)=C/CC/C(C)=C/Cc1cc(O)c2ccccc2c1O
- S-adenosyl-L-methionine [S-adenosyl-L-methionine zwitterion]: CHEBI:59789; formula C15H23N6O5S, charge 1; SMILES C[S+](CC[C@H]([NH3+])C(=O)[O-])C[C@H]1O[C@@H](n2cnc3c(N)ncnc32)[C@H](O)[C@@H]1O
Right side:
- menaquinol-9: CHEBI:84541; formula C56H82O2, charge 0; SMILES CC(C)=CCC/C(C)=C/CC/C(C)=C/CC/C(C)=C/CC/C(C)=C/CC/C(C)=C/CC/C(C)=C/CC/C(C)=C/CC/C(C)=C/Cc1c(C)c(O)c2ccccc2c1O
- S-adenosyl-L-homocysteine [S-adenosyl-L-homocysteine zwitterion]: CHEBI:57856; formula C14H20N6O5S, charge 0; SMILES Nc1ncnc2c1ncn2[C@@H]1O[C@H](CSCC[C@H]([NH3+])C(=O)[O-])[C@@H](O)[C@H]1O
- H(+) [hydron]: CHEBI:15378; formula H, charge 1; SMILES [H+]
Reaction SMILES (left to right): CC(C)=CCC/C(C)=C/CC/C(C)=C/CC/C(C)=C/CC/C(C)=C/CC/C(C)=C/CC/C(C)=C/CC/C(C)=C/CC/C(C)=C/CC1=C(O)C2=CC=CC=C2C(O)=C1.C[S+](CC[C@H]([NH3+])C(=O)[O-])C[C@H]1O[C@@H](N2C=NC3=C2N=CN=C3N)[C@H](O)[C@@H]1O>>CC(C)=CCC/C(C)=C/CC/C(C)=C/CC/C(C)=C/CC/C(C)=C/CC/C(C)=C/CC/C(C)=C/CC/C(C)=C/CC/C(C)=C/CC1=C(O)C2=CC=CC=C2C(O)=C1C.NC1=NC=NC2=C1N=CN2[C@@H]1O[C@H](CSCC[C@H]([NH3+])C(=O)[O-])[C@@H](O)[C@H]1O.[H+]
Status: approved, chemically balanced.
Specific form of: a 2-demethylmenaquinol + S-adenosyl-L-methionine = a menaquinol + S-adenosyl-L-homocysteine + H(+) (RHEA:42640)

Enzyme classification: EC 2.1.1.163, demethylmenaquinone methyltransferase
Gene Ontology function: GO:0043770 demethylmenaquinone methyltransferase activity
Cross-references: MetaCyc RXN-9205
Rhea entry RHEA:44780.
